Pathway figure: Synthetic lethality of ATM and ATR
Paper: Opportunities for Utilization of DNA Repair Inhibitors in Homologous Recombination Repair-Deficient and Proficient Pancreatic Adenocarcinoma. James M. Cleary, et al. Clin Cancer Res. ;27(24):6622-6637. PMC8678153, F4
Automatic matches of the figure's words to Homo sapiens gene names (unchecked): ATM, ATR, WEE1, CDC25C
Automatic matches of the figure's words to Mus musculus gene names (unchecked): Atm, Atr, Wee1, Cdc25c

Caption: A. Double-strand DNA (dsDNA) breaks activate ATM leading to CHK2 phosphorylation. CHK2 subsequently activates p53 and promotes G1/S phase checkpoint blockade. Replicative stress, through the accumulation of single strand DNA, activates ATR. ATR phosphorylates CHK1 leading to activation of p53 and WEE1 as well as the inhibition of CDC25C, which ultimately causes S phase prolongation and G2/M checkpoint blockade. B. When there is ATM deficiency, replicative stress increases leading to compensatory activation of the ATR signaling pathway. C. Lack of signaling through both the ATR and ATM pathways prevents DNA repair and leads ultimately to cancer cell death from genomic catastrophe.
